Ligand: Rtn2
Organism: Mus musculus
Protein name: Reticulon-2

Receptors in cell-cell communication lists:
1. Rtn4r (Reticulon-4 receptor): listed by CellTalkDB, ConnectomeDB2025; PMID 17189258